Fructokinase

Organism: Saccharomyces cerevisiae S288C

Subunits
Hexokinase-1 (HXK1, UniProt P04806), EC 2.7.1.1
Hexokinase 2 (HXK2, UniProt P04807), EC 2.7.1.1. Main glucose phosphorylating enzyme. May play a regulatory role in both induction and repression of gene expression by glucose.

Reactions catalysed
β-D-fructofuranose + Adenosine triphosphate => β-D-Fructose 6-phosphate + Adenosine triphosphate + Hydrogen Ion
D-Mannose + Adenosine triphosphate => Hydrogen Ion + Adenosine diphosphate + Mannose 6-phosphate